Pridinol (INN)
KEGG drug D08418

Properties
  Formula: C20H25NO
  Exact mass: 295.1936
  Mol weight: 295.42

Efficacy
  Antiparkinsonian, Muscarinic acetylcholine receptor antagonist

Pathways of the targets
  Neuroactive ligand-receptor interaction (hsa04080)
  Cholinergic synapse (hsa04725)

Class
  Musculo-skeletal system agent
  DG02029  Muscle relaxant
  DG01974  Centrally acting muscle relaxant

Classification
  Anatomical Therapeutic Chemical (ATC) classification > M MUSCULO-SKELETAL SYSTEM > M03 MUSCLE RELAXANTS > M03B MUSCLE RELAXANTS, CENTRALLY ACTING AGENTS > M03BX Other centrally acting agents > M03BX03 Pridinol
  Drug groups > Musculo-skeletal system agent > DG02029  Muscle relaxant > DG01974  Centrally acting muscle relaxant > DG00774  Pridinol
  Target-based classification of drugs > G Protein-coupled receptors > Rhodopsin family > Acetylcholine (muscarinic) > CHRM

Comment
  ATC code: M03BX03
  Chemical structure group: DG00774
  Product (DG00774): D02064<JP>

Cross-references
  CAS: 511-45-5
  PubChem: 96025104
  ChEBI: 75247
  LigandBox: D08418
  J-GLOBAL: J6.268E
